# GTP cyclohydrolase I (GTP cyclohydrolase 1, folE, UniProt P0A6T5)

Organism: Escherichia coli K-12
EC: 3.5.4.16
Copies in the complex: 10

## Reactions catalysed
Guanosine triphosphate + Water => Formic acid + Hydrogen Ion + 7,8-dihydroneopterin 3'-triphosphate
Guanosine triphosphate + 3 Water => Formic acid + Pyrophosphate + 2 Hydrogen Ion + 2,5-Diamino-6-(5'-phosphoribosylamino)-4-pyrimidineone
Guanosine triphosphate + Water => 2,5-Diamino-6-hydroxy-4-(5-phosphoribosylamino)pyrimidine + Hydrogen Ion + Formic acid + Pyrophosphate

## Function
Involved in GTP cyclohydrolase I activity. GTP + H(2)O = formate + 2-amino-4-hydroxy-6- (erythro-1,2,3-trihydroxypropyl)-dihydropteridine triphosphate.